Reaction: H2O + 2,4,6-Trinitrothiophenyl-beta-D-galactopyranoside <-> beta-D-Galactose + 2,4,6-Trinitrothiophenol (SABIO-RK)